cylindrocyclophane D, cylindrocyclophane E, cylindrocyclophane F biosynthetic gene cluster from Cylindrospermum licheniforme UTEX B 2014 (MIBiG BGC0001064)

Organism: Cylindrospermum licheniforme UTEX B 2014 (NCBI taxon 379530)
Biosynthetic class: PKS, Type I
Locus: JX477167.1. Evidence linking the locus to the compound: Knock-out studies
Annotation: completeness unknown, quality questionable.

Compounds
- cylindrocyclophane D: C40H60O8, 668.4288 Da; SMILES CCCC[C@H]1CCCC[C@@H]([C@H](C2=CC(=C([C@H](CCCC[C@@H]([C@H](C3=CC(=C1C(=C3)O)O)OC(=O)C)C)CCCC)C(=C2)O)O)OC(=O)C)C; bioactivity: Cytotoxicity; structure evidence: Mass spectrometry [doi:10.1016/S0040-4020(01)92244-6]; database ids pubchem:10258912, npatlas:NPA028333
- cylindrocyclophane E: C38H58O6, 610.4233 Da; SMILES CCCC[C@H]1CCCC[C@@H]([C@H](C2=CC(=C([C@H](CCCC[C@@H](CC3=CC(=C1C(=C3)O)O)C)CCCC)C(=C2)O)O)OC(=O)C)C; bioactivity: Cytotoxicity; structure evidence: Mass spectrometry [doi:10.1016/S0040-4020(01)92244-6]; database ids pubchem:102306484, npatlas:NPA028334
- cylindrocyclophane F: C36H56O4, 552.4179 Da; SMILES CCCC[C@H]1CCCC[C@H](C)CC2=CC(O)=C(C(O)=C2)[C@@H](CCCC)CCCC[C@H](C)CC2=CC(O)=C1C(O)=C2; bioactivity: Cytotoxicity; structure evidence: Mass spectrometry [doi:10.1016/S0040-4020(01)92244-6]; database ids pubchem:11757351, npatlas:NPA028330

Assembly line
Module 0 on AFV96135.1 (PKS trans at starter): ligase
Module 1 on CylD (PKS modular): ketosynthase - acyltransferase - ACP
Module 2 on CylH (PKS modular): ketosynthase - acyltransferase - enoylreductase - thioesterase - ACP

Genes, in cluster order
- AFV96135.1: AMP-dependent synthetase/ligase. predicted role: biosynthetic, additional; domain order CAL_domain
- AFV96136.1: acyl carrier protein. predicted role: biosynthetic, additional; domain order ACP
- AFV96137.1: hypothetical protein
- CylD (AFV96138.1): polyketide synthase. predicted role: biosynthetic; domain order PKS_KS(Hybrid-KS) - PKS_AT - ACP_beta - PP-binding
- AFV96139.1: beta-ketoacyl synthase. predicted role: biosynthetic; domain order PKS_KS(Enediyne-KS)
- AFV96140.1: HMG-CoA synthase-like enzyme. predicted role: biosynthetic; domains Chal_sti_synt_N
- AFV96141.1: enoyl-CoA hydratase/isomerase. predicted role: biosynthetic, additional; domain order ECH
- CylH (AFV96142.1): polyketide synthase. predicted role: biosynthetic; domain order ECH - PKS_ER - PKS_KS(Trans-AT-KS) - PKS_AT - PKS_PP - Thioesterase
- AFV96143.1: type III polyketide synthase. predicted role: biosynthetic; domains Chal_sti_synt_N, Chal_sti_synt_C
- AFV96144.1: phospholipid methyltransferase. predicted role: biosynthetic, additional
- AFV96145.1: hemolysin-type calcium-binding region
- AFV96146.1: choline dehydrogenase-like flavoprotein

References: PMID 23106426, doi:10.1016/S0040-4020(01)92244-6